# SORCS2
Organism: Homo sapiens
Protein name: VPS10 domain-containing receptor SorCS2

Ligands in cell-cell communication lists:
NGF (Beta-nerve growth factor): listed by CellTalkDB, ConnectomeDB2025, LIANA consensus, NicheNet v1; inferred from the human pair; predicted; PMID 30061605
BDNF (Neurotrophic factor BDNF precursor form): listed by NicheNet v1; predicted
NTF3 (Neurotrophin-3): listed by NicheNet v1; predicted